MNXR134895: 11-methyl-3-hydroxy-dodecanoyl-ACP hydro-lyase

Reaction: 11-methyl-trans-dodec-2-enoyl-ACP (MNXM8011) + H2O (WATER) = 11-methyl-3-hydroxy-dodecanoyl-ACP (MNXM9670)
Not balanced or not checked.
Compounds:
- 11-methyl-trans-dodec-2-enoyl-ACP (MNXM8011; seedM:cpd11535)
- H2O (WATER; mnx:WATER), H2O, charge 0, SMILES [H]O[H]
- 11-methyl-3-hydroxy-dodecanoyl-ACP (MNXM9670; seedM:cpd11534)
EC numbers: 4.2.1.0

The same reaction in each source database:
- ModelSEED rxn05398 (11-methyl-3-hydroxy-dodecanoyl-ACP hydro-lyase): 11-methyl-3-hydroxy-dodecanoyl-ACP = H2O + 11-methyl-trans-dodec-2-enoyl-ACP
